Organism: Erythroxylum coca (Coca plant)

Member: Spermidine N-methyltransferase, gene SMT, UniProt A0A9E9KU71, EC 2.5.1.-
  Function: Transferase involved in early steps of the biosynthesis of tropane (e.g. cocaine) alkaloids natural products, acting as toxic repellents against herbivorous predators and exhibiting antispasmodic, stimulant, anticholinergic and psychoactive effects in medical use (PubMed:36442128). Catalyzes the conversion spermidine to N-methylspermidine (PubMed:36442128).
  Evidence for the pathway: experimental (PMID:36442128)

Pathway: Amine and polyamine biosynthesis in Erythroxylum coca (Coca plant).
